One subsystem of iECED1_1282, a genome-scale metabolic model of Escherichia coli ED1a: 1 reaction and 4 genes.

reaction | equation | compartment | EC | gene rule | PMID
Salmochelin S4 Fe III transport via ton system extracellular | H+ [periplasm] + Salmochelin-S4-Fe-III [extracellular space] → H+ [cytosol] + Salmochelin-S4-Fe-III [periplasm] | several | - | cirA [ECED1_2604] and (tonB [ECED1_1406] and exbD [ECED1_3655] and exbB [ECED1_3656]) | -

Subsystem: Transport Outer Membrane